Lipopolysaccharide biosynthesis in Stenotrophomonas maltophilia (strain R551-3)

Class: Bacterial outer membrane biogenesis

Member: 2-dehydro-3-deoxyphosphooctonate aldolase, gene kdsA (Smal_1449), UniProt B4SR83, EC 2.5.1.55
  D-arabinose 5-phosphate + phosphoenolpyruvate + H2O = 3-deoxy-alpha-D-manno-2-octulosonate-8-phosphate + phosphate [RHEA:14053]
  Location: Cytoplasm
  Evidence for the pathway: by sequence model
Member: 3-deoxy-manno-octulosonate cytidylyltransferase, gene kdsB (Smal_1400), UniProt B4SQQ0, EC 2.7.7.38
  3-deoxy-alpha-D-manno-oct-2-ulosonate + CTP = CMP-3-deoxy-beta-D-manno-octulosonate + diphosphate [RHEA:23448]
  Location: Cytoplasm
  Evidence for the pathway: by sequence model
